Regulator: VPS16
Type: protein
Organism: Homo sapiens
Identifier: Q9H269
Protein name: Vacuolar protein sorting-associated protein 16 homolog

Targets:
1. VPS16 is a component of CORVET tethering complex (complex). PMID 23351085
2. VPS16 is a component of HOPS tethering complex (complex). PMID 23351085